# kelch repeat and BTB domain-containing protein 13
KEGG ortholog K21913
Symbol: KBTBD13

[Diseases]
- Nemaline myopathy (H00698)

[Functional classification]
- KEGG Orthology (KO) > Brite Hierarchies > Protein families: genetic information processing > Ubiquitin system
- Ubiquitin system > Ubiquitin ligases (E3) > Multi subunit type E3 > Cul3 complex > Adoptor and target recognizing subunit (BTB)

[Genes in model organisms]
- Homo sapiens (human): KBTBD13
- Mus musculus (house mouse): Kbtbd13
- Danio rerio (zebrafish): LOC101882758, kbtbd13b, kbtbd13a

[References]
- Sambuughin N et al. KBTBD13 interacts with Cullin 3 to form a functional ubiquitin ligase. Biochem Biophys Res Commun 421:743-9 (2012) doi:10.1016/j.bbrc.2012.04.074
